Reaction: D-mannose + Asn(-b1)GlcNAc(4-b1)GlcNAc(4-b1)Man[(6-a1)Man[(6-a1)Man(2-a1)Man](3-a1)Man](3-a1)Man(2-a1)Man(2-a1)Man = Asn(-b1)GlcNAc(4-b1)GlcNAc(4-b1)Man[(6-a1)Man[(6-a1)Man(2-a1)Man](3-a1)Man(2-a1)Man](3-a1)Man(2-a1)Man(2-a1)Man + H2O
Not balanced or not checked.
Compounds:
- D-mannose (MNXM1364107; chebi:4208), C6H12O6, charge 0, SMILES OC[C@H]1OC(O)[C@@H](O)[C@@H](O)[C@@H]1O
- Asn(-b1)GlcNAc(4-b1)GlcNAc(4-b1)Man[(6-a1)Man[(6-a1)Man(2-a1)Man](3-a1)Man](3-a1)Man(2-a1)Man(2-a1)Man (MNXM148087; biggM:asnglcnacglcnacman_man_manman_man_manmanman)
- Asn(-b1)GlcNAc(4-b1)GlcNAc(4-b1)Man[(6-a1)Man[(6-a1)Man(2-a1)Man](3-a1)Man(2-a1)Man](3-a1)Man(2-a1)Man(2-a1)Man (MNXM147045; biggM:asnglcnacglcnacman_man_manman_manman_manmanman)
- H2O (WATER; mnx:WATER), H2O, charge 0, SMILES [H]O[H]

The same reaction in each source database:
- BiGG: D-Mannose + Asn(-b1)GlcNAc(4-b1)GlcNAc(4-b1)Man[(6-a1)Man[(6-a1)Man(2-a1)Man](3-a1)Man](3-a1)Man(2-a1)Man(2-a1)Man = H2O H2O + Asn(-b1)GlcNAc(4-b1)GlcNAc(4-b1)Man[(6-a1)Man[(6-a1)Man(2-a1)Man](3-a1)Man(2-a1)Man](3-a1)Man(2-a1)Man(2-a1)Man
- ModelSEED: H2O + Asn(-b1)GlcNAc(4-b1)GlcNAc(4-b1)Man[(6-a1)Man[(6-a1)Man(2-a1)Man](3-a1)Man(2-a1)Man](3-a1)Man(2-a1)Man(2-a1)Man = D-Mannose + Asn(-b1)GlcNAc(4-b1)GlcNAc(4-b1)Man[(6-a1)Man[(6-a1)Man(2-a1)Man](3-a1)Man](3-a1)Man(2-a1)Man(2-a1)Man

Names: Mannosyl-oligosaccharide 1,2-alpha-mannosidase (asnglcnacglcnacman(man(manman)man)manmanman); mannosyl-oligosaccharide 1,2-alpha-mannosidase (asnglcnacglcnacman(man(manman)man)manmanman); R_MM3

Source identifiers: BiGG MM3, ModelSEED rxn35249
MetaNetX MNXR188431
